2-(4-(quinolin-2-yl-methoxy)phenyl)-2-cyclopentylacetic acid
Homo sapiens, Comparative Toxicogenomics Database, MeSH C079315

2-(4-(quinolin-2-yl-methoxy)phenyl)-2-cyclopentylacetic acid results in decreased activity of protein:
- ALOX5AP (PMID 9113110)

Interactions in context:
- [2-(4-(quinolin-2-yl-methoxy)phenyl)-2-cyclopentylacetic acid results in decreased activity of ALOX5AP protein] which results in decreased abundance of Leukotriene C4 (PMID 9113110)
